CAMP/PKA signaling pathway critically regulates molecular components underlying long-term potentiation and long-term memory
Regulation of hippocampus-dependent memory by cyclic AMP-dependent protein kinase. Ted Abel, et al. Prog Brain Res. ;169:97-115. PMC2914307, Fig. 1

The cAMP/PKA signaling pathway critically regulates molecular components underlying long-term potentiation and long-term memory. In the postsynaptic neuron, PKA targets include NMDA and AMPA receptors, inhibitor-1 (I-1) and CREB. In the presynaptic terminal, PKA targets include RIM1α and synapsin. (See Color Plate 6.1 in color plate section.)
